EC 5.1.1.1: alanine racemase (BRENDA) (part 7 of 8)
Reaction: L-alanine = D-alanine

Protein in Shigella boydii: alr (P0A6B6) [Yokoigawa 2001]
Substrates and products in Shigella boydii: L-Ala <=> D-Ala [Yokoigawa 2001]
Cofactors in Shigella boydii: pyridoxal 5'-phosphate (cofactor) [Yokoigawa 2001]
Inhibitors (-) in Shigella boydii: Sodium borohydride (reduction of the enzyme by dialysis with sodium borohydride, the reduced enzyme is catalytically inactive and addition of pyridoxal 5'-phosphate does not reverse the inactivation) [Yokoigawa 2001]
Subunits in Shigella boydii: monomer (1 * 43000, SDS-PAGE) [Yokoigawa 2001]; the monomeric enzyme interacts with other monomers in the presence of substrate [Yokoigawa 2001]
Molecular weight in Shigella boydii: 43000 Da (1 * 43000, SDS-PAGE) [Yokoigawa 2001]; 46000 Da (gel filtration) [Yokoigawa 2001]
Thermal stability in Shigella boydii: 40 °C (1 h, quick loss of activity in absence of pyridoxal 5'-phosphate) [Yokoigawa 2001]; 50 °C (the enzyme is stabilized up to 50°C in presence of 0.4 mM pyridoxal 5'-phosphate) [Yokoigawa 2001]
Storage in Shigella boydii: -80°C, over 60 days [Yokoigawa 2001]; 4°C, 3 weeks [Yokoigawa 2001]
Cloning in Shigella boydii: expression in Escherichia coli JM109 [Yokoigawa 2001]

Protein in Shigella flexneri: alr (P0A6B5) [Yokoigawa 2001]
Substrates and products in Shigella flexneri: L-Ala <=> D-Ala [Yokoigawa 2001]
Cofactors in Shigella flexneri: pyridoxal 5'-phosphate (cofactor) [Yokoigawa 2001]
Inhibitors (-) in Shigella flexneri: Sodium borohydride (reduction of the enzyme by dialysis with sodium borohydride, the reduced enzyme is catalytically inactive and addition of pyridoxal 5'-phosphate does not reverse the inactivation) [Yokoigawa 2001]
Subunits in Shigella flexneri: monomer (1 * 43000, SDS-PAGE) [Yokoigawa 2001]; the monomeric enzyme interacts with other monomers in the presence of substrate [Yokoigawa 2001]
Molecular weight in Shigella flexneri: 43000 Da (1 * 43000, SDS-PAGE) [Yokoigawa 2001]; 46000 Da (gel filtration) [Yokoigawa 2001]
Thermal stability in Shigella flexneri: 40 °C (1 h, quick loss of activity in absence of pyridoxal 5'-phosphate) [Yokoigawa 2001]; 50 °C (the enzyme is stabilized up to 50°C in presence of 0.4 mM pyridoxal 5'-phosphate) [Yokoigawa 2001]
Storage in Shigella flexneri: -80°C, over 60 days [Yokoigawa 2001]; 4°C, 3 weeks [Yokoigawa 2001]
Cloning in Shigella flexneri: expression in Escherichia coli JM109 [Yokoigawa 2001]

Protein in Shigella sonnei: alr (Q93HP9) [Yokoigawa 2001]
Substrates and products in Shigella sonnei: L-Ala <=> D-Ala [Yokoigawa 2001]
Cofactors in Shigella sonnei: pyridoxal 5'-phosphate (cofactor) [Yokoigawa 2001]
Inhibitors (-) in Shigella sonnei: Sodium borohydride (reduction of the enzyme by dialysis with sodium borohydride, the reduced enzyme is catalytically inactive and addition of pyridoxal 5'-phosphate does not reverse the inactivation) [Yokoigawa 2001]
Subunits in Shigella sonnei: monomer (1 * 43000, SDS-PAGE) [Yokoigawa 2001]; the monomeric enzyme interacts with other monomers in the presence of substrate [Yokoigawa 2001]
Molecular weight in Shigella sonnei: 43000 Da (1 * 43000, SDS-PAGE) [Yokoigawa 2001]; 46000 Da (gel filtration) [Yokoigawa 2001]
Thermal stability in Shigella sonnei: 40 °C (1 h, quick loss of activity in absence of pyridoxal 5'-phosphate) [Yokoigawa 2001]; 50 °C (the enzyme is stabilized up to 50°C in presence of 0.4 mM pyridoxal 5'-phosphate) [Yokoigawa 2001]
Storage in Shigella sonnei: -80°C, over 60 days [Yokoigawa 2001]; 4°C, 3 weeks [Yokoigawa 2001]
Cloning in Shigella sonnei: expression in Escherichia coli JM109 [Yokoigawa 2001]

Protein in Corynebacterium glutamicum: studied in [Oikawa 2006]
Natural substrates and products in Corynebacterium glutamicum: D-alanine <=> L-alanine [Oikawa 2006]
Cofactors in Corynebacterium glutamicum: pyridoxal 5'-phosphate [Oikawa 2006]
KM in Corynebacterium glutamicum: Vmax 306 U/mg: D-alanine to L-alanine [Oikawa 2006]; Vmax 345 U/mg: L-alanine to D-alanine [Oikawa 2006]; 5.01 mM for L-alanine [Oikawa 2006]; 5.24 mM for D-alanine [Oikawa 2006]
Subunits in Corynebacterium glutamicum: dimer (2 * 39000, SDS-PAGE) [Oikawa 2006]
Molecular weight in Corynebacterium glutamicum: 39000 Da (2 * 39000, SDS-PAGE) [Oikawa 2006]; 78000 Da (gel filtration) [Oikawa 2006]
pH optimum in Corynebacterium glutamicum: 9 [Oikawa 2006]
Cloning in Corynebacterium glutamicum: expression in Escherichia coli [Oikawa 2006]
Names used in Corynebacterium glutamicum: alanine racemase [Oikawa 2006]

Protein in Serratia marcescens: studied in [Zboinska 1990, Azam 2016]
Natural substrates and products in Serratia marcescens: L-alanine <=> D-alanine [Azam 2016]
Substrates and products in Serratia marcescens: L-Ala -> D-Ala [Zboinska 1990]
Cofactors in Serratia marcescens: pyridoxal 5'-phosphate (PLP, dependent on) [Azam 2016]
Inhibitors (-) in Serratia marcescens: (2S)-1-oxo-1-([(1R)-1-phosphonoethyl]amino)propan-2-yl L-methioninate [Azam 2016]; alafosfalin [Azam 2016]; chlorovinylglycine [Azam 2016]; D-cycloserine [Azam 2016]; L-leucyl-N-[(1R)-1-phosphonoethyl]-L-alaninamide [Azam 2016]; O-carbamoyl-D-serine [Azam 2016]
Function in Serratia marcescens: evolution (alanine racemase is a fold type III pyridoxal 5'-phosphate-dependent amino acid racemase enzyme) [Azam 2016]
Names used in Serratia marcescens: ALR [Azam 2016]

Protein in Streptococcus mutans serotype c: alr (Q8DSF4) [Wei 2016, Liu 2018]
Natural substrates and products in Streptococcus mutans serotype c: L-alanine <=> D-alanine [Wei 2016, Liu 2018]
Function in Streptococcus mutans serotype c: malfunction (depletion of alr in Streptococcus mutans significantly compromises its competitiveness with other co-residents, e.g. Streptococcus sanguinis, in the oral biofilm. D-Ala starvation causes cell morphology alterations of the alr mutant) [Wei 2016]; physiological function (the enzyme is an essential factor to maintain the growth and cell wall integrity of Streptococcus mutans) [Wei 2016]; evolution (two kinds of Alr have been identified in bacteria: the alr-encoded racemase, which is constitutive and used for D-Ala biosynthesis, and the dadX-encoded racemase, which is inducible and used for the catabolism of D-Ala) [Liu 2018]; malfunction (lack of expression of the alr gene is lethal when there is no addition of exogenous D-Ala. Upregulated expression of extracellular polysaccharide synthesis-associated genes in the alr-mutant group (genes gtfB, gtfC, and gtfD) according to quantitative RT-PCR expression analysis, and loosened biofilm with fewer cells but more extracellular matrix within the biofilms in the alr mutant. The mutant shows increased extracellular polysaccharide synthesis and decreased acid tolerance. Decreased cariogenicity of alr-mutant strain in rats) [Liu 2018]; physiological function (alanine racemase (Alr) is a bacterial enzyme that catalyses the conversion of L-Ala to D-Ala. This function is critical for the growth of bacteria due to their need for D-alanine, an essential component in the biosynthesis of cell wall peptidoglycan in both gram-positive and gram-negative bacteria2. Two kinds of Alr have been identified in bacteria: the alr-encoded racemase, which is constitutive and used for D-Ala biosynthesis, and the dadX-encoded racemase, which is inducible and used for the catabolism of D-Ala. Enzyme Alr is essential for the growth and interspecies competitiveness of Streptococcus mutans, the major causative organism of dental caries) [Liu 2018]
Variants in Streptococcus mutans serotype c: construction of an alr mutant strain. D-Ala starvation causes cell morphology alterations of the alr mutant [Wei 2016]; upregulated expression of extracellular polysaccharide synthesis-associated genes in the alr-mutant group (genes gtfB, gtfC, and gtfD) according to quantitative RT-PCR expression analysis, and loosened biofilm with fewer cells but more extracellular matrix within the biofilms in the alr mutant. The mutant shows increased extracellular polysaccharide synthesis and decreased acid tolerance. Phenotype, overview. Decreased cariogenicity of alr-mutant strain in rats [Liu 2018]
Cloning in Streptococcus mutans serotype c: gene alr, quantitative RT-PCR expression analysis [Liu 2018]
Application in Streptococcus mutans serotype c: medicine (Alr might be a potential target for the prevention and treatment of caries) [Liu 2018]
Names used in Streptococcus mutans serotype c: ALR [Wei 2016, Liu 2018]

Protein in Lactiplantibacillus plantarum: studied in [Bron 2004, Azam 2016]
Natural substrates and products in Lactiplantibacillus plantarum: L-alanine <=> D-alanine [Azam 2016]
Cofactors in Lactiplantibacillus plantarum: pyridoxal 5'-phosphate (PLP, dependent on) [Azam 2016]
Inhibitors (-) in Lactiplantibacillus plantarum: alafosfalin [Azam 2016]; chlorovinyl glycine [Azam 2016]; D-cycloserine (importance of N2-structural site in cyloserine for bioactivity) [Azam 2016]; no inhibition by O-carbamoyl-L-serine [Azam 2016]; O-carbamoyl-D-serine [Azam 2016]
Function in Lactiplantibacillus plantarum: evolution (alanine racemase is a fold type III pyridoxal 5'-phosphate-dependent amino acid racemase enzyme) [Azam 2016]
Application in Lactiplantibacillus plantarum: biotechnology (use of enzyme gene as a promoter-screening tool for identification of conditional promoters in Lactobacillus plantarum. Screen for clones capable of complementing the D-alanine auxotroph phenotype of enzyme deletion mutant in media containing enzyme inhibitor D-cycloserine) [Bron 2004]
Names used in Lactiplantibacillus plantarum: ALR [Azam 2016]

Protein in Oenococcus oeni: OEOE_1641 (Q04DI1) (locus OEOE_1641, strain ATCC BAA-331/PSU-1) [Palani 2013]
Natural substrates and products in Oenococcus oeni: L-alanine <=> D-alanine (catalyzes the interconversion of D-alanine and L-alanine) [Palani 2013]
Cofactors in Oenococcus oeni: pyridoxal 5'-phosphate (dependent on, pyridoxal 5'-phosphate is bound to each monomer of the dimeric enzyme and forms a Schiff base with Lys39) [Palani 2013]
Function in Oenococcus oeni: evolution (alanine racemase belongs to the fold-type III group of pyridoxal 5'-phosphate-dependent enzymes) [Palani 2013]
Subunits in Oenococcus oeni: dimer (the enzyme exists as a symmetric dimer in the crystal, with both protomers contributing to the two active sites, a symmetric head-to-tail homodimer) [Palani 2013]; enzyme sequence and structure comparisons, overview [Palani 2013]
Crystal structure in Oenococcus oeni: purified recombinant C-terminally His6-tagged selenomethionine-derivatized enzyme by sitting drop vapour diffusion method, mixing of 0.002 ml of 10 mg/ml protein solution with 0.002 ml of reservoir solution containing 25% PEG 3350, 0.1 M Bis-Tris, pH 5.5, 0.2 M sodium chloride, and equilibration against 0.650 ml of reservoir solution, X-ray diffraction structure determination and analysis at 1.7 A resolution via single wavelength anomalous dispersion [Palani 2013]
Cloning in Oenococcus oeni: expression of C-terminally His6-tagged selenomethionine-derivatized enzyme in Escherichia coli strain BL21(DE3) in HY medium [Palani 2013]
Purification in Oenococcus oeni: recombinant C-terminally His6-tagged selenomethionine-derivatized enzyme from Escherichia coli strain BL21(DE3) by nickel affinity chromatography and gel filtration [Palani 2013]
Names used in Oenococcus oeni: ALR [Palani 2013]; OEOE_1641 (locus name) [Palani 2013]

Protein in Enterobacter sp.: studied in [Azam 2016]
Natural substrates and products in Enterobacter sp.: L-alanine <=> D-alanine [Azam 2016]
Cofactors in Enterobacter sp.: pyridoxal 5'-phosphate (PLP, dependent on) [Azam 2016]
Inhibitors (-) in Enterobacter sp.: (2S)-1-oxo-1-([(1R)-1-phosphonoethyl]amino)propan-2-yl L-methioninate [Azam 2016]; alafosfalin [Azam 2016]; chlorovinylglycine [Azam 2016]; D-cycloserine [Azam 2016]; L-leucyl-N-[(1R)-1-phosphonoethyl]-L-alaninamide [Azam 2016]; O-carbamoyl-D-serine [Azam 2016]
Function in Enterobacter sp.: evolution (alanine racemase is a fold type III pyridoxal 5'-phosphate-dependent amino acid racemase enzyme) [Azam 2016]
Names used in Enterobacter sp.: ALR [Azam 2016]

Protein in Erysipelothrix rhusiopathiae / Listeria monocytogenes: studied in [Azam 2016]
Natural substrates and products in Erysipelothrix rhusiopathiae / Listeria monocytogenes: L-alanine <=> D-alanine [Azam 2016]
Cofactors in Erysipelothrix rhusiopathiae / Listeria monocytogenes: pyridoxal 5'-phosphate (PLP, dependent on) [Azam 2016]
Inhibitors (-) in Erysipelothrix rhusiopathiae / Listeria monocytogenes: (6R)-3-[(D-alanyloxy)methyl]-8-oxo-7-[2-(thiophen-2-yl)acetamido]-5-thia-1-azabicyclo[4.2.0]oct-2-ene-2-carboxylic acid [Azam 2016]; alafosfalin [Azam 2016]; chlorovinylglycine [Azam 2016]; D-cycloserine [Azam 2016]; L-norvalyl-L-chlorovinylglycine [Azam 2016]; O-carbamoyl-D-serine [Azam 2016]
Function in Erysipelothrix rhusiopathiae / Listeria monocytogenes: evolution (alanine racemase is a fold type III pyridoxal 5'-phosphate-dependent amino acid racemase enzyme) [Azam 2016]
Names used in Erysipelothrix rhusiopathiae / Listeria monocytogenes: ALR [Azam 2016]

Protein in Penaeus japonicus: studied in [Abe 2005]; alr (B9WYE8) [Yoshikawa 2008]
Natural substrates and products in Penaeus japonicus: L-alanine <=> D-alanine [Yoshikawa 2008]
Cofactors in Penaeus japonicus: contains a pyridoxal 5'-phosphate binding site [Abe 2005]; pyridoxal 5'-phosphate [Yoshikawa 2008]
Post-translational modification in Penaeus japonicus: sequence contains a signal peptide of 19 residues at the N-terminus [Abe 2005]
Subunits in Penaeus japonicus: x * 45770, calculated [Abe 2005]
Molecular weight in Penaeus japonicus: 45770 Da (x * 45770, calculated) [Abe 2005]
Cloning in Penaeus japonicus: from muscle and hepatopancreas [Abe 2005]; isolation and sequencing of cDNA clones, nucleotide sequence 1798 bp including 5- and 3-nonreading frame, poly-A-tail and open reading frame of 1263 bp, expression in E. coli - transformed with open reading frame sequence in pET32Xa/LIC, produced fusion protein with alanine racemase by Escherichia coli, predicted molecular weight of fusion protein of 62000 Da (SDS-PAGE, immunoblotting) [Yoshikawa 2008]

Protein in Lactococcus lactis: studied in [Azam 2016]
Natural substrates and products in Lactococcus lactis: L-alanine <=> D-alanine [Azam 2016]
Cofactors in Lactococcus lactis: pyridoxal 5'-phosphate (PLP, dependent on) [Azam 2016]
Inhibitors (-) in Lactococcus lactis: alafosfalin [Azam 2016]; chlorovinyl glycine [Azam 2016]; D-cycloserine (importance of N2-structural site in cyloserine for bioactivity) [Azam 2016]; no inhibition by O-carbamoyl-L-serine [Azam 2016]; O-carbamoyl-D-serine [Azam 2016]
Function in Lactococcus lactis: evolution (alanine racemase is a fold type III pyridoxal 5'-phosphate-dependent amino acid racemase enzyme) [Azam 2016]
Names used in Lactococcus lactis: ALR [Azam 2016]

Protein in Proteus mirabilis: studied in [Azam 2016]
Natural substrates and products in Proteus mirabilis: L-alanine <=> D-alanine [Azam 2016]
Cofactors in Proteus mirabilis: pyridoxal 5'-phosphate (PLP, dependent on) [Azam 2016]
Inhibitors (-) in Proteus mirabilis: alafosfalin [Azam 2016]; chlorovinylglycine [Azam 2016]; D-cycloserine [Azam 2016]; N2-(2-aminodecanoyl)-N-[(1R)-1-phosphonoethyl]-L-alaninamide [Azam 2016]; O-carbamoyl-D-serine [Azam 2016]
Function in Proteus mirabilis: evolution (alanine racemase is a fold type III pyridoxal 5'-phosphate-dependent amino acid racemase enzyme) [Azam 2016]
Names used in Proteus mirabilis: ALR [Azam 2016]

Protein in Bipolaris zeicola: TOXG (Q9UW18) [Cheng 2000]; studied in [Yoshimura 2008]
Natural substrates and products in Bipolaris zeicola: L-alanine -> D-alanine (TOXG encodes an alanine racemase whose function is to synthesize D-Ala for incorporation into HC-toxin, enzyme is involved in cyclic peptide biosynthesis) [Cheng 2000]; L-alanine -> D-alanine (product: responsible for the synthesis of the d-alanine moiety present in cyclosporin A and of HC-toxin) [Yoshimura 2008]
Substrates and products in Bipolaris zeicola: L-alanine -> D-alanine [Cheng 2000]
Cofactors in Bipolaris zeicola: pyridoxal 5'-phosphate [Yoshimura 2008]
Subunits in Bipolaris zeicola: x * 42700, calculation from nucleotide sequence [Cheng 2000]
Molecular weight in Bipolaris zeicola: 42700 Da (x * 42700, calculation from nucleotide sequence) [Cheng 2000]
pI in Bipolaris zeicola: 6.5 (calculation from nucleotide sequence) [Cheng 2000]

Protein in Thalassiosira sp.: culture under germ-free conditions [Yokoyama 2005]
Substrates and products in Thalassiosira sp.: D-alanine <=> L-alanine [Yokoyama 2005]; L-alanine <=> D-alanine [Yokoyama 2005]; specific for alanine [Yokoyama 2005]
Cofactors in Thalassiosira sp.: exogenous pyridoxal 5-phosphate is not required, but enzyme may be pyridoxal 5-phosphate-dependent [Yokoyama 2005]
KM in Thalassiosira sp.: 16.5 mM for D-alanine (pH 9.5) [Yokoyama 2005]; 29.4 mM for L-alanine (pH 9.5) [Yokoyama 2005]
pH optimum in Thalassiosira sp.: 9.5 [Yokoyama 2005]
Purification in Thalassiosira sp.: partial, from stationary growth phase [Yokoyama 2005]

Protein in Medicago sativa: L. [Ono 2006]
Natural substrates and products in Medicago sativa: D-alanine <=> L-alanine [Ono 2006]
Cofactors in Medicago sativa: pyridoxal 5'-phosphate [Ono 2006]
Inhibitors (-) in Medicago sativa: hydroxylamine [Ono 2006]; phenylhydrazine [Ono 2006]
KM in Medicago sativa: 12 mM for D-alanine (Vmax = 0.44 mol/s/kg) [Ono 2006]; 29.6 mM for L-alanine (Vmax = 1.02 mol/s/kg) [Ono 2006]
Purification in Medicago sativa: by Ether-Toyopearl, Phenyl-Toyopearl and DEAE-Toyopearl column chromatographic steps [Ono 2006]
Names used in Medicago sativa: alanine racemase [Ono 2006]

Protein in Chlamydomonas reinhardtii: studied in [Nishimura 2007]
Cofactors in Chlamydomonas reinhardtii: pyridoxal 5'-phosphate [Nishimura 2007]
Specific activity in Chlamydomonas reinhardtii: 3.8 µmol/min/mg (L-alanine) [Nishimura 2007]
Molecular weight in Chlamydomonas reinhardtii: 72000 Da (gel filtration) [Nishimura 2007]
pH optimum in Chlamydomonas reinhardtii: 8.4 [Nishimura 2007]
Temperature optimum in Chlamydomonas reinhardtii: 45 °C [Nishimura 2007]
Purification in Chlamydomonas reinhardtii: ammonium sulfate fractionation [Nishimura 2007]
Names used in Chlamydomonas reinhardtii: alanine racemase [Nishimura 2007]

Protein in Chlamydia pneumoniae: studied in [Azam 2016]
Substrates and products in Chlamydia pneumoniae: L-alanine <=> D-alanine [Azam 2016]; purified chlamydial GlyA also exhibits racemase activity on L-Ala in vitro [Azam 2016]
Cofactors in Chlamydia pneumoniae: pyridoxal 5'-phosphate (PLP, dependent on) [Azam 2016]
Inhibitors (-) in Chlamydia pneumoniae: D-cycloserine (importance of N2-structural site in cyloserine for bioactivity) [Azam 2016]
Function in Chlamydia pneumoniae: physiological function (in the absence of genes coding for alanine racemase Alr and DadX homologues in Chlamydia pneumonia a serine hydroxymethyl transferase GlyA serves as a source of D-Ala. D-alanine, produced by the action of alanine racemase on L-alanine, is important to both Gram-positive and Gram-negative bacteria, since it is required for the synthesis of the peptidoglycan in the cell wall) [Azam 2016]
Application in Chlamydia pneumoniae: drug development (Alr is a target for the development of antibacterial drugs) [Azam 2016]
Names used in Chlamydia pneumoniae: ALR [Azam 2016]

Protein in Mycobacterium avium: studied in [Strych 2001]
Substrates and products in Mycobacterium avium: L-Ala <=> D-Ala [Strych 2001]
Inhibitors (-) in Mycobacterium avium: cycloserine (D-cycloserine or a racemic mixture of D- and L-cycloserine) [Strych 2001]
KM in Mycobacterium avium: 0.4 mM for D-Ala [Strych 2001]; 0.5 mM for L-Ala [Strych 2001]
Cloning in Mycobacterium avium: amplified by PCR, cloned and overexpressed in Escherichia coli BL21, both as native and His-tagged products [Strych 2001]

Protein in Pyrobaculum islandicum: studied in [Nagata 2002]
Substrates and products in Pyrobaculum islandicum: D-Ala <=> L-Ala [Nagata 2002]; L-Ser -> D-Ser (40% of the activity with L-Ala) [Nagata 2002]
Temperature optimum in Pyrobaculum islandicum: no temperature dependency of the enzyme is observed with D-Ala [Nagata 2002]; 40 °C (with L-Ala as substrate) [Nagata 2002]
Purification in Pyrobaculum islandicum: partial [Nagata 2002]

Protein in Acetobacter aceti: alr (A1XDT8) [Francois 2007]
Natural substrates and products in Acetobacter aceti: L-alanine <=> D-alanine [Francois 2007]
Cofactors in Acetobacter aceti: pyridoxal 5'-phosphate [Francois 2007]
Inhibitors (-) in Acetobacter aceti: D-cycloserine [Francois 2007]
Cloning in Acetobacter aceti: expression in Escherichia coli [Francois 2007]
Names used in Acetobacter aceti: alanine racemase [Francois 2007]

Protein in Enterococcus faecalis v583: alr (Q837J0) [Priyadarshi 2009]
Natural substrates and products in Enterococcus faecalis v583: L-alanine <=> D-alanine [Priyadarshi 2009]
Function in Enterococcus faecalis v583: metabolism (important for peptidoglycan biosynthesis) [Priyadarshi 2009]
Names used in Enterococcus faecalis v583: alanine racemase [Priyadarshi 2009]; AlaR [Priyadarshi 2009]; EfAlaR [Priyadarshi 2009]

Protein in Clostridioides difficile 630: alr2 (Q180W0) (strain 630 is virulent and multidrug-resistant) [Asojo 2014]; alr2 (Q180W0) (i.e. Clostridium difficile strain UK1) [Shrestha 2017]
Natural substrates and products in Clostridioides difficile 630: L-alanine <=> D-alanine [Asojo 2014, Shrestha 2017]; Alr2 can interconvert L- and D-serine and Alr2 binds to L- and D-serine with 2fold weaker affinity to that of L- and D-alanine, cf. EC 5.1.1.18 [Shrestha 2017]
Substrates and products in Clostridioides difficile 630: L-alanine <=> D-alanine (reversible racemization) [Asojo 2014]; Alr2 converts L-serine to an approximately equal amount of D-serine. When tested with D-serine, Alr2 does not convert as much, and nearly 75% of the D-serine remains in the D-form [Shrestha 2017]

Protein in Alkalihalophilus pseudofirmus OF4: dadX (B3VI72) [Ju 2009a, Ju 2009b, Dong 2018]
Natural substrates and products in Alkalihalophilus pseudofirmus OF4: L-alanine <=> D-alanine [Dong 2018]
Substrates and products in Alkalihalophilus pseudofirmus OF4: L-alanine <=> D-alanine [Ju 2009b]; D-alanine <=> L-alanine (reversible racemization) [Dong 2018]; L-alanine <=> D-alanine (reversible racemization) [Dong 2018]

Protein in Haemophilus influenzae: alr (P45257) [Priyadarshi 2009]
Natural substrates and products in Haemophilus influenzae: L-alanine <=> D-alanine [Priyadarshi 2009]
Function in Haemophilus influenzae: metabolism (important for peptidoglycan biosynthesis) [Priyadarshi 2009]
Names used in Haemophilus influenzae: alanine racemase [Priyadarshi 2009]; AlaR [Priyadarshi 2009]

Protein in Burkholderia mallei: alr (Q62JA4) [Zajdowicz 2011]
Substrates and products in Burkholderia mallei: L-alanine -> D-alanine [Zajdowicz 2011]
Cofactors in Burkholderia mallei: pyridoxal 5'-phosphate [Zajdowicz 2011]
Function in Burkholderia mallei: malfunction (during log phase growth without D-alanine, the viable counts of alanine racemase-deficient mutants of Burkholderia pseudomallei decrease within 2 h by about 10fold, and no viable bacteria are present at 24 h) [Zajdowicz 2011]
Cloning in Burkholderia mallei: expressed in Escherichia coli strain ALA1 [Zajdowicz 2011]

Protein in Burkholderia pseudomallei: dadX (Q63ME6), dadX (Q63SZ2) (dadX (Q63ME6): alanine racemase isoform 2; dadX (Q63SZ2): alanine racemase isoform 1) [Zajdowicz 2011]
Substrates and products in Burkholderia pseudomallei: L-alanine -> D-alanine [Zajdowicz 2011]
Cofactors in Burkholderia pseudomallei: pyridoxal 5'-phosphate [Zajdowicz 2011]
Function in Burkholderia pseudomallei: malfunction (during log phase growth without D-alanine, the viable counts of alanine racemase-deficient mutants of Burkholderia pseudomallei decrease within 2 h by about 1000fold, and no viable bacteria are present at 24 h. The alanine racemase-deficient mutant of Burkholderia pseudomallei K96243 exhibits attenuation versus its isogenic parental strain with respect to growth and survival in murine peritoneal macrophages) [Zajdowicz 2011]
Cloning in Burkholderia pseudomallei: expressed in Escherichia coli strain ALA1 [Zajdowicz 2011]

Protein in Bacillus thuringiensis: alrA (Q208U6) (subsp. Kurstaki) [Yan 2007]
Natural substrates and products in Bacillus thuringiensis: L-alanine <=> D-alanine [Yan 2007]
Names used in Bacillus thuringiensis: alanine racemase [Yan 2007]; AlrA [Yan 2007]

Protein in Leishmania amazonensis: studied in [Panizzutti 2006]
Natural substrates and products in Leishmania amazonensis: L-alanine -> D-alanine [Panizzutti 2006]
Inhibitors (-) in Leishmania amazonensis: D-cycloserine [Panizzutti 2006]
Names used in Leishmania amazonensis: alanine racemase [Panizzutti 2006]

Protein in Pseudomonas putida YZ-26: studied in [Liu 2012]
Substrates and products in Pseudomonas putida YZ-26: L-alanine -> D-alanine (optimal substrate for alanine racemase) [Liu 2012]; L-isoleucine -> D-isoleucine [Liu 2012]; the enzyme is only specific to L-alanine and L-isoleucine, and does not catalyze isomerization the other amino acids [Liu 2012]

Protein in Thermotoga maritima ATCC 43589 / Thermotoga maritima DSM 3109 / Thermotoga maritima JCM 10099: aar (Q9X0Z7) [Ferla 2017]
Natural substrates and products in Thermotoga maritima ATCC 43589 / Thermotoga maritima DSM 3109 / Thermotoga maritima JCM 10099: L-alanine <=> D-alanine [Ferla 2017]; the enzyme is a physiologically bifunctional alanine/glutamate racemase (EC 5.1.1.1/EC 5.1.1.3), it is not highly active, but it is clearly sufficient. The metC encoded L-alanine/L-glutamate racemase is a multifunctional CBL/ALR. CBL (EC 4.4.1.13) activity is no longer required in these bacteria [Ferla 2017]
Substrates and products in Thermotoga maritima ATCC 43589 / Thermotoga maritima DSM 3109 / Thermotoga maritima JCM 10099: TmCBL is a substantially better GLR (EC 5.1.1.3) than an ALR (EC 5.1.1.1) [Ferla 2017]

References:
[Zboinska 1990] Zboinska, E.; Sztajer, H.; Lejczak, B.; Kafarski, P. Antibacterial activity of phosphono dipeptides based on 1-amino-1-methylethanephosphonic acid (1990), FEMS Microbiol. Lett., 58, 23-28.
[Yokoigawa 2001] Yokoigawa, K.; Hirasawa, R.; Ueno, H.; Okubo, Y.; Umesako, S.; Soda, K. Gene cloning and characterization of alanine racemases from Shigella dysenteriae, Shigella boydii, Shigella flexneri, and Shigella sonnei (2001), Biochem. Biophys. Res. Commun., 288, 676-684.
[Strych 2001] Strych, U.; Penland, R.L.; Jimenez, M.; Krause, K.L.; Benedik, M.J. Characterization of the alanine racemases from two mycobacteria (2001), FEMS Microbiol. Lett., 196, 93-98.
[Cheng 2000] Cheng, Y.Q.; Walton, J.D. A eukaryotic alanine racemase gene involved in cyclic peptide biosynthesis (2000), J. Biol. Chem., 275, 4906-4911.
[Nagata 2002] Nagata, Y.; Ito, M.; Toizaki, S.; Sugizaki, T.; Yamada, T. A D-amino acid dehydrogenase and an alanine racemase in a hyperthermophile Pyrobaculum islandicum (2002), Viva Orig., 30, 199-203.
[Bron 2004] Bron, P.A.; Hoffer, S.M.; Van, S.II.; De Vos, W.M.; Kleerebezem, M. Selection and characterization of conditionally active promoters in Lactobacillus plantarum, using alanine racemase as a promoter probe (2004), Appl. Environ. Microbiol., 70, 310-317.
[Abe 2005] Abe, H.; Yoshikawa, N.; Sarower, M.G.; Okada, S. Physiological function and metabolism of free D-alanine in aquatic animals (2005), Biol. Pharm. Bull., 28, 1571-1577.
[Yokoyama 2005] Yokoyama, T.; Tanaka, Y.; Sato, M.; Kan-No, N.; Nakano, T.; Yamaguchi, T.; Nagahisa, E. Alanine racemase activity in the microalga Thalassiosira sp (2005), Fish. Sci., 71, 924-930.
[Nishimura 2007] Nishimura, K.; Tomoda, Y.; Nakamoto, Y.; Kawada, T.; Ishii, Y.; Nagata, Y. Alanine racemase from the green alga Chlamydomonas reinhardtii (2007), Amino Acids, 32, 59-62.
[Yan 2007] Yan, X.; Gai, Y.; Liang, L.; Liu, G.; Tan, H. A gene encoding alanine racemase is involved in spore germination in Bacillus thuringiensis (2007), Arch. Microbiol., 187, 371-378.
[Panizzutti 2006] Panizzutti, R.; de Souza Leite, M.; Pinheiro, C.M.; Meyer-Fernandes, J.R. The occurrence of free D-alanine and an alanine racemase activity in Leishmania amazonensis (2006), FEMS Microbiol. Lett., 256, 16-21.
[Oikawa 2006] Oikawa, T.; Tauch, A.; Schaffer, S.; Fujioka, T. Expression of alr gene from Corynebacterium glutamicum ATCC 13032 in Escherichia coli and molecular characterization of the recombinant alanine racemase (2006), J. Biotechnol., 125, 503-512.
[Ono 2006] Ono, K.; Yanagida, K.; Oikawa, T.; Ogawa, T.; Soda, K. Alanine racemase of alfalfa seedlings (Medicago sativa L.): First evidence for the presence of an amino acid racemase in plants. [Erratum to document cited in CA144:463092] (2006), Phytochemistry, 67, 856-860.
[Francois 2007] Francois, J.A.; Kappock, T.J. Alanine racemase from the acidophile Acetobacter aceti (2007), Protein Expr. Purif., 51, 39-48.
[Yoshimura 2008] Yoshimura, T.; Goto, M. D-amino acids in the brain: structure and function of pyridoxal phosphate-dependent amino acid racemases (2008), FEBS J., 275, 3527-3537.
[Yoshikawa 2008] Yoshikawa, N.; Okada, S.; Abe, H. Molecular characterization of alanine racemase in the kuruma prawn Marsupenaeus japonicus (2008), J. Biochem., 145, 249-258.
[Ju 2009a] Ju, J.; Qi, J.; Xu, S.; Ohnishi, K.; Benedik, M.J.; Xue, Y.; Ma, Y. Crystallization and preliminary X-ray study of alkaline alanine racemase from Bacillus pseudofirmus OF4 (2009), Acta Crystallogr. Sect. F, 65, 166-168.
[Priyadarshi 2009] Priyadarshi, A.; Lee, E.H.; Sung, M.W.; Nam, K.H.; Lee, W.H.; Kim, E.E.; Hwang, K.Y. Structural insights into the alanine racemase from Enterococcus faecalis (2009), Biochim. Biophys. Acta, 1794, 1030-1040.
[Ju 2009b] Ju, J.; Xu, S.; Wen, J.; Li, G.; Ohnishi, K.; Xue, Y.; Ma, Y. Characterization of endogenous pyridoxal 5-phosphate-dependent alanine racemase from Bacillus pseudofirmus OF4 (2009), J. Biosci. Bioeng., 107, 225-229.
[Zajdowicz 2011] Zajdowicz, S.L.; Jones-Carson, J.; Vazquez-Torres, A.; Jobling, M.G.; Gill, R.E.; Holmes, R.K. Alanine racemase mutants of Burkholderia pseudomallei and Burkholderia mallei and use of alanine racemase as a non-antibiotic-based selectable marker (2011), PLoS ONE, 6, e21523.
[Liu 2012] Liu, J.; Liu, X.; Shi, Y. Expression, purification, and characterization of alanine racemase from Pseudomonas putida YZ-26 (2012), World J. Microbiol. Biotechnol., 28, 267-274.
[Palani 2013] Palani, K.; Burley, S.K.; Swaminathan, S. Structure of alanine racemase from Oenococcus oeni with bound pyridoxal 5'-phosphate (2013), Acta Crystallogr. Sect. F, 69, 15-19.
[Asojo 2014] Asojo, O.A.; Nelson, S.K.; Mootien, S.; Lee, Y.; Rezende, W.C.; Hyman, D.A.; Matsumoto, M.M.; Reiling, S.; Kelleher, A.; Ledizet, M.; Koski, R.A.; Anthony, K.G. Structural and biochemical analyses of alanine racemase from the multidrug-resistant Clostridium difficile strain 630 (2014), Acta Crystallogr. Sect. D, 70, 1922-1933 .
[Dong 2018] Dong, H.; Hu, T.; He, G.; Lu, D.; Qi, J.; Dou, Y.; Long, W.; He, X.; Ju, J.; Su, D. Structural features and kinetic characterization of alanine racemase from Bacillus pseudofirmus OF4 (2018), Biochem. Biophys. Res. Commun., 497, 139-145 .
[Wei 2016] Wei, Y.; Qiu, W.; Zhou, X.D.; Zheng, X.; Zhang, K.K.; Wang, S.D.; Li, Y.Q.; Cheng, L.; Li, J.Y.; Xu, X.; Li, M.Y. Alanine racemase is essential for the growth and interspecies competitiveness of Streptococcus mutans (2016), Int. J. Oral Sci., 8, 231-238 .
[Shrestha 2017] Shrestha, R.; Lockless, S.W.; Sorg, J.A. A Clostridium difficile alanine racemase affects spore germination and accommodates serine as a substrate (2017), J. Biol. Chem., 292, 10735-10742 .
[Azam 2016] Azam, M.A.; Jayaram, U. Inhibitors of alanine racemase enzyme a review (2016), J. Enzyme Inhib. Med. Chem., 31, 517-526 .
[Liu 2018] Liu, S.; Wei, Y.; Zhou, X.; Zhang, K.; Peng, X.; Ren, B.; Chen, V.; Cheng, L.; Li, M. Function of alanine racemase in the physiological activity and cariogenicity of Streptococcus mutans (2018), Sci. Rep., 8, 5984 .
[Ferla 2017] Ferla, M.P.; Brewster, J.L.; Hall, K.R.; Evans, G.B.; Patrick, W.M. Primordial-like enzymes from bacteria with reduced genomes (2017), Mol. Microbiol., 105, 508-524 .